Reaction: 2 H(+) (MNXM1) + O2 (MNXM735438) + 2 5-oxo-(6E,8Z,11Z,14Z)-eicosatetraenoate (MNXM741577) = 2 5-Oxo-6-trans-leukotriene B4 (MNXM38280)
Mass and charge balanced.
Compounds:
- H(+) (MNXM1; mnx:PROTON), H, charge 1, SMILES [H+]
- O2 (MNXM735438; chebi:15379), O2, charge 0, SMILES O=O
- 5-oxo-(6E,8Z,11Z,14Z)-eicosatetraenoate (MNXM741577; chebi:65342), C20H29O3, charge -1, SMILES CCCCC/C=C\C/C=C\C/C=C\C=C\C(=O)CCCC(=O)[O-]
- 5-Oxo-6-trans-leukotriene B4 (MNXM38280; chebi:192149), C20H30O4, charge 0, SMILES CCCCC/C=C\C[C@@H](O)/C=C/C=C/C=C/C(=O)CCCC(=O)O

The same reaction in each source database:
- BiGG: 2 5-oxo-6-trans-leukotriene B4 = O2 O2 + 2 5-oxo-(6E,8Z,11Z,14Z)-eicosatetraenoic acid
- VMH: O2 + 2 5-oxo-(6E,8Z,11Z,14Z)-eicosatetraenoic acid => 2 5-oxo-6-trans-leukotriene B4

Names: HMR 0979

Source identifiers: BiGG HMR_0979, VMH HMR_0979
MetaNetX MNXR158398
